A KEGG ortholog group

[Reactions catalysed]
- Cholesterol + [Reduced NADPH---hemoprotein reductase] + Oxygen <=> 22-Hydroxycholesterol + [Oxidized NADPH---hemoprotein reductase] + H2O (R12846)

[Pathways]
- Biosynthesis of various alkaloids (map00996)

[Functional classification]
- KEGG Orthology (KO) > Brite Hierarchies > Protein families: metabolism > Cytochrome P450
- Cytochrome P450 > Cytochrome P450, plant type > CYP72 family

Name of this ortholog: cholesterol 22-hydroxylase
KEGG ortholog K25489
Symbol: PGA2, CYP72A188
EC: 1.14.14.-

[References]
- Umemoto N et al. Two Cytochrome P450 Monooxygenases Catalyze Early Hydroxylation Steps in the Potato Steroid Glycoalkaloid Biosynthetic Pathway. Plant Physiol 171:2458-67 (2016) doi:10.1104/pp.16.00137
